Antagonism, Estrogen receptor leads to Epithelial Mesenchymal Transition
Key event relationship 2613, AOP-Wiki
Upstream event: Antagonism, Estrogen receptor
Downstream event: Epithelial Mesenchymal Transition

Taxa (evidence): human (moderate)
Life stages: Not Otherwise Specified
Sex: Female (moderate)

Part of:
- DNA damage and mutations leading to Metastatic Breast Cancer (AOP 443)

Description:
Upstream event: Decreased, Estrogen receptor activity
Downstream event: EMT, Increased
The outlined Key Event Relationship (KER) elucidates a sequence of events involving the modulation of estrogen receptor activity and its influence on Epithelial-Mesenchymal Transition (EMT). The upstream event is characterized by "Decreased Estrogen receptor activity," indicating a reduction in the functioning or expression of the estrogen receptor. Estrogen receptors are crucial for mediating the effects of estrogen hormone signaling.
The downstream event in this KER is "Increased EMT," denoting an elevation in the occurrence of Epithelial-Mesenchymal Transition. EMT is a cellular process where epithelial cells lose their characteristics and adopt a more mesenchymal phenotype, which can lead to increased cell motility and invasiveness. A decrease in estrogen receptor activity has been associated with promoting EMT in certain contexts.
This KER underscores the intricate relationships between molecular pathways and cellular behaviors. The reduced activity of estrogen receptors can impact cellular responses, potentially contributing to the initiation of EMT. Understanding these connections sheds light on how changes in receptor activity can influence fundamental cellular processes and cellular plasticity.

Evidence collection:
In strict adherence to OECD guidelines, a comprehensive evidence collection strategy was meticulously executed to validate the Key Event Relationship (KER) "Antagonism of the Estrogen receptor leads to Epithelial-Mesenchymal Transition (EMT)." Beginning with the antagonism of the Estrogen receptor, a combination of molecular assays and functional studies was employed to ascertain the direct effect on receptor activity. Co-immunoprecipitation and reporter gene assays validated the antagonistic interactions, providing direct evidence of the event and reinforcing mechanistic understanding.
Mechanistic insights were further enriched through a series of cell-based experiments exploring the downstream effects of Estrogen receptor antagonism. Functional assays assessing E-cadherin downregulation, vimentin upregulation, and alterations in cellular morphology confirmed the induction of EMT. Detailed analyses of molecular pathways linked Estrogen receptor antagonism to EMT initiation, highlighting potential regulatory nodes.
Validation of the KER was bolstered by parallel investigations involving pharmacological Estrogen receptor antagonists and genetic manipulation of receptor expression. Diverse cell models and experimental conditions were employed to ensure the relationship's robustness and generalizability.
Real-world relevance was established by observing instances of Estrogen receptor antagonism in contexts such as endocrine disruption and hormone-related diseases, which frequently coincide with EMT. By integrating experimental data, mechanistic insights, and relevant contextual studies in accordance with OECD principles, a substantiated and comprehensive evidence base for the KER "Antagonism of the Estrogen receptor leads to Epithelial-Mesenchymal Transition (EMT)" was successfully constructed.

Weight of evidence:
Estrogen/ERa signaling maintains an epithelial phenotype and suppresses EMT.ERa signaling promotes proliferation and epithelial differentiation and opposes EMT. ERa activated by E2 inhibits TGF-b signaling and cytokine signaling through Smad and NF-kB, respectively, both of which promote EMT. EMT-related transcription factors and microRNAs are likewise suppressed by ERa signalling. This anti-EMT stance is thought to be a major component in luminal A breast cancer's low spreading potential and excellent prognosis. ERa signalling, on the other hand, promotes the proliferation and survival of ERa-positive breast cancer cells by increasing cell cycle and anti-apoptotic gene expression. Furthermore, because GATA3 is a marker for luminal progenitor cell development and both GATA3 and FOXA1 are cofactors that affect ERa signalling and activity, ERa signalling interacts with luminal-related transcription factors GATA3 and FOXA1 to promote an epithelial phenotype. These elements work together to enhance cell–cell adhesion, basolateral polarity, and low motility in epithelial tissues.

Biological plausibility:
E2/ERa signalling, in part through transcriptional activation of luminal/epithelial-related transcription factors, promotes the development of mammary epithelia along a luminal/epithelial lineage. GATA3 and ERa both promote each other (Eeckhoute et al.,2007). In normal breast epithelia, GATA3 is needed for luminal differentiation(Kouros-Mehr et al.,2008) and GATA3 and ERa control many of the same genes (Wilson et al.,2008). In mice, forcing GATA3 expression in mesenchymal breast cancer cells produces mesenchymal–epithelial transition (MET), a reversible mechanism analogous to EMT, and prevents tumour metastasis (Yan et al.,2010). Another ERa-interacting transcription factor, FOXA1, is essential for luminal lineage in mammary epithelia and stimulates ductal development in mice (Bernardo et al.,2010). FOXA1 enhances ERa gene expression by increasing the accessibility of estrogen-response regions for ERa binding (Nakshatri et al., 2009). In breast cancer cells, on the other hand, E2 appears to increase FOXA1 expression. Importantly, ERa, FOXA1, and GATA3 are all positive breast cancer prognostic factors(Nakshatri et al.,2009).
ERa signalling enhances primary lesion formation (and therefore is mitogenic), but it can control the EMT process (and thus is anti-metastatic) up to a point. Signaling pathways that lead to EMT are antagonised by E2/ERa signalling. TGF-b, for example, has been demonstrated to generate EMT in human mammary epithelial cells, and overexpression of the EMT-inducing protein Snail boosted TGF-b signalling and invasiveness while decreasing adhesion and ERa expression in MCF-7 cells (Taylor et al.,2010). TGF-b has an anti-estrogen impact on MCF-7 cells. Smad2/3 and the Smad-selective E3 ubiquitin ligase Smurf create a ternary complex with ERa, which enhances the proteosomal degradation of Smad proteins, according to Ito et al (Ito et al.,2010).

Empirical evidence:
- Ye et al. investigated the impact of ERa overexpression in ERa-negative breast cancer cell lines (MDA-MB-468, MDA-MB-231) or ERa knockdown in ERa-positive cell lines (MCF-7, T47D) on Slug and Snail expression and phenotypes in ERa-positive cell lines (MCF-7, T47D)(Ye et al., 2010). Slug is repressed, E-cadherin is increased, and cells develop as adherent colonies with less invasiveness when ERa is forced to get expressed. ERa knockdown, on the other hand, causes an increase in Slug expression, a decrease in E-cadherin, and spindle-shaped invasive cells.
-In luminal-type breast tumours, E2 signalling modulates the activity of ERa and associated cofactors GATA3 and FOXA1 to promote an epithelial phenotype and repress EMT and pro-metastatic progression. In vitro, direct regulatory linkages have been shown, such as increased invasion and beginning of EMT in MCF-7 cells after overexpression of RELB or Snail due to suppression of ERa and E-cadherin, and in vivo results support these findings.
-In breast cancer patients, high levels of ERa, GATA3, and FOXA1 expression are linked to a better prognosis. Invasive basal-like and claudin-low breast cancer subtypes, on the other hand, are associated with high levels of RELB and Snail expression (as well as no/low expression of ERa, GATA3, and FOXA1).
- Wik et al used integrated molecular profiling to examine Endometrial cancer samples from a primary investigation cohort and three independent validation cohorts (Wik et al.,2013). Patient survival was closely linked to ER-a immunohistochemical staining and receptor gene (ESR1) mRNA expression. In the study cohort, ER-a negative was related with activation of genes implicated in Wnt, Sonic Hedgehog, and TGF-b signalling, indicating epithelial–mesenchymal transition (EMT).
-In conclusion, the absence of ER-a in endometrial cancer is linked to EMT and a shorter survival time.
- Bouris et al used specialised shRNA lentiviral particles to create stably transfected MCF-7 cells by knocking down the ER gene (identified as MCF-7/SP10 + cells) and compared them to control cells (MCF-7/c). In MCF-7 cells, ER suppression triggered cellular phenotypic changes as well as significant changes in gene and protein expression of many markers associated with epithelial to mesenchymal transition (EMT). These cells, in particular, showed increased cell proliferation, migration, and invasion(Bouris et al.,2015).
- N1-Guanyl-1,7-Diaminoheptane Sensitizes Estrogen Receptor Negative Breast Cancer Cells to Doxorubicin by Preventing Epithelial-Mesenchymal Transition by Inhibiting Eukaryotic Translation Initiation Factor 5A2 Activation (Liu et al.,2015)
- Saleh et al. hypothesise that loss of oestrogen receptor function, which causes endocrine resistance in breast cancer, also causes trans-differentiation from an epithelial to a mesenchymal phenotype, which causes enhanced aggressiveness and metastatic tendency(Saleh et al., 2011).
-siRNA-mediated oestrogen receptor silencing in MCF7 breast cancer cells resulted in estrogen/tamoxifen resistant cells (pII) with altered morphology, increased motility with cytoskeleton rearrangement and switch from keratin/actin to vimentin, and ability to invade simulated extracellular matrix components.
-Invasion assay of MCF7, E2, pII and MDA231 cells through simulated ECM protein components was carried out.Cells were plated into the upper chambers of the cell invasion plate and incubated for 48 h prior to measurement of the fluorescence intensity of the invading cells in the bottom chambers. MCF7 and E2 cells were considered non- invasive (,20 FU/m), whereas pII and MDA231 cells progressively invaded the BME (100 FU/m).
- Quantitative proteomics demonstrates ER participation in CD146-induced epithelial-mesenchymal transition in breast cancer cells, according to Zheng et al. They used a three-step Stable Isotope Labeling with Amino Acids in Cell Culture (SILAC) method to examine whole cell protein profiles of MCF-7 cells that had undergone EMT as CD146 expression increased from moderate to high levels (Zheng et al.,2014).
-In total, 2293 proteins were identified in this investigation, with 103 showing changes in protein abundance that linked with CD146 expression levels, demonstrating substantial morphological and biochemical changes associated with EMT.
-According to the Ingenuity Pathway Analysis (IPA), oestrogen receptor (ER) was the transcription regulator that was most strongly suppressed during CD146-induced EMT. In addition, functional experiments demonstrated that in cells undergoing CD146-induced EMT, ER expression was suppressed, but re-expression of ER eliminated their migratory and invasive characteristics. Finally, we discovered that ER- exerted its effects on CD146-induced EMT via inhibiting Slug, a major EMT transcriptional component.
- By immunohistochemistry, Ye et al found a high direct link between ERa and E-cadherin expression in human breast tumours, showing that ERa signalling may regulate E-cadherin and influence EMT and tumour growth(Ye et al.,2010).They looked at the impacts of ERa signalling in ERa-transfected ERa-negative breast carcinoma cell lines MDA-MB-468 and MDA-MB-231, as well as the effects of ERa knockdown in naturally expressing ERa-positive lines MCF-7 and T47D, to test this theory and the mechanisms behind it.17b-estradiol (E2) decreased slug and increased E-cadherin in ERa-negative lines when ERa was overexpressed.
-In Matrigel, clones that showed the most of these alterations developed in clusters and were less invasive.Slug rose, E-cadherin reduced, cells became spindly, and Matrigel invasion increased when ERa was knocked down in ERa-positive lines. Slug expression was reduced by ERa signalling in two ways: directly, by repression of slug transcription via the formation of a corepressor complex containing ligand-activated ERa, HDAC inhibitor (HDAC1), and nuclear receptor corepressor (N-CoR) that bound the slug promoter in three half-site oestrogen response elements (EREs); and indirectly, by phosphorylation and inactivation of GSK-3b via phosphoinositide (Akt). Inactivation of GSK-3b suppressed slug expression while increasing E-cadherin. There was a substantial inverse connection between slug and ERa and E-cadherin immunoreactivity in human breast cancer cases. The data suggest that E-cadherin and EMT are regulated by ERa signalling through slug.

Uncertainties and inconsistencies:
No specific Uncertainties and Inconsistencies noted to the best of our knowledge.

Known modulating factors:
Tumour characteristics and heterogeneity, biological changes of tumour progression and interacting molecules, all of which can influence the degree of hormone responsiveness in a particular individual with hormone receptor-positive breast cancer.

Quantitative understanding:
| Method/ measurement reference | Reliability | Strength of evidence | Assay fit for purpose | Repeatability/ reproducibility | Direct measure
Human cell line | qRT-PCR, cell viability assay, Western blotting, EdU incorporation assay (C1,c2,C3,C5,c6,c8) | Yes | Strong | Yes | Yes | Yes
Human | IHC,microarray,qPCR, SNP array(H) | Yes | Moderate | Yes | Yes | Yes

Response-response relationship:
- Endogenous ER silencing causes EMT in ER-positive breast cancer cells.
ER-positive MCF-7 cells were infected with ER shRNA lentiviral particles and stable clones were selected with puromycin (optimal dose of 0.8 g/mL) to knockdown ER gene expression (Zheng et al.,2014).
-When the number of cell passages was increased following infection, the expression of ER was gradually knocked down.
-ER gene expression was decreased by roughly 25% four passages after infection compared to control lentiviral particles transfected cells (MCF-7/c cells). The ER gene expression was lowered even more in the following passage (passage 5 post-infection) (by around 50% compared to MCF-7/c cells). In passage 7, a significant reduction in ER gene expression (about 75–80%) was seen, along with a distinct transition of cells from an epithelial to a mesenchymal phenotype.
- When MCF-7 cells reach confluency, they develop as closely packed colonies that produce sheet-like monolayer structures. Stable clones from stage 7 post-infection, on the other hand, grew as more elongated individual cells rather than tight clusters, with a spindle-like shape. For stable clones with a distinct mesenchymal character, a very substantial down-regulation of ER gene expression (above 99 percent) was found from passage 10 and beyond. MCF-7/SP10+ was given to these cells to emphasise the stable transfection (S) and passage 10 or more (P10+). The substantial down-regulation of ERa was confirmed by immunofluorescence and Western blot analysis of the same stable clones (MCF-7/ SP10 + cells).

Time scale:
Downstream key event occurs within hours of the occurrence of the upstream key event.

Feedback loops:
EMT is inhibited by ERa, and microRNAs either promote or inhibit EMT . These findings raise the question of whether microRNAs have a role in the control of EMT by targeting ERa mRNA. The large (>4000 nt) 30 untranslated region (30-UTR) of human ERa mRNA, as well as results that particular microRNAs are differentially expressed between ERa-positive and ERa-negative breast tumours , suggest the possibility of microRNA-mediated control of human ERa mRNA(Adams et al.,2008).
Pro-metastatic/anti-proliferative (miR-206), pro-metastatic/pro-proliferative (miR-221/222), and anti-proliferative/anti-metastatic (miR-221/223) ERa-targeting microRNAs (miR-130a, miR-145). MiR-17/92 appears to be prometastatic, although it is implicated in several feedback loops, which could make miR-17/92's expression and effects on proliferation extremely reliant on the microenvironment as well as the genetic and epigenetic background.
Accurate identification of micro-RNAs that contribute significantly to a particular pathway (such as EMT) within breast cancers in situ is one hurdle. MicroRNAs have hundreds of potential targets, and in vivo studies will be needed to identify physiologically important targets in the context of breast cancer, as well as to develop effective treatments for breast cancer that involve manipulating microRNA expression levels and identifying off-target effects. (Adams et al.,2007;Zhao et al.,2008;Leva et al.,2010;Stinson et al.,2011;Acunzo et al.,2011;Castellano et al.,2009).

Taxonomic applicability:
Humans and animals with no specific gender or life stage specificity.

References:
Acunzo, M., Visone, R., Romano, G., Veronese, A., Lovat, F., Palmieri, D., ... & Croce, C. M. (2012). miR-130a targets MET and induces TRAIL-sensitivity in NSCLC by downregulating miR-221 and 222. Oncogene, 31(5), 634-642.
Adams, B. D., Guttilla, I. K., & White, B. A. (2008, November). Involvement of microRNAs in breast cancer. In Seminars in reproductive medicine (Vol. 26, No. 06, pp. 522-536). © Thieme Medical Publishers.
Adams, B. D., Furneaux, H., & White, B. A. (2007). The micro-ribonucleic acid (miRNA) miR-206 targets the human estrogen receptor-α (ERα) and represses ERα messenger RNA and protein expression in breast cancer cell lines. Molecular endocrinology, 21(5), 1132-1147.
Al Saleh, S., Al Mulla, F., & Luqmani, Y. A. (2011). Estrogen receptor silencing induces epithelial to mesenchymal transition in human breast cancer cells. PloS one, 6(6), e20610.
Bernardo, G. M., Lozada, K. L., Miedler, J. D., Harburg, G., Hewitt, S. C., Mosley, J. D., ... & Keri, R. A. (2010). FOXA1 is an essential determinant of ERα expression and mammary ductal morphogenesis. Development, 137(12), 2045-2054.
Bouris, P., Skandalis, S. S., Piperigkou, Z., Afratis, N., Karamanou, K., Aletras, A. J., ... & Karamanos, N. K. (2015). Estrogen receptor alpha mediates epithelial to mesenchymal transition, expression of specific matrix effectors and functional properties of breast cancer cells. Matrix Biology, 43, 42-60.
Castellano, L., Giamas, G., Jacob, J., Coombes, R. C., Lucchesi, W., Thiruchelvam, P., ... & Stebbing, J. (2009). The estrogen receptor-α-induced microRNA signature regulates itself and its transcriptional response. Proceedings of the National Academy of Sciences, 106(37), 15732-15737.
Di Leva, G., Gasparini, P., Piovan, C., Ngankeu, A., Garofalo, M., Taccioli, C., ... & Croce, C. M. (2010). MicroRNA cluster 221-222 and estrogen receptor α interactions in breast cancer. JNCI: Journal of the National Cancer Institute, 102(10), 706-721.
Eeckhoute, J., Keeton, E. K., Lupien, M., Krum, S. A., Carroll, J. S., & Brown, M. (2007). Positive cross-regulatory loop ties GATA-3 to estrogen receptor α expression in breast cancer. Cancer research, 67(13), 6477-6483.
Ito, I., Hanyu, A., Wayama, M., Goto, N., Katsuno, Y., Kawasaki, S., ... & Yanagisawa, J. (2010). Estrogen inhibits transforming growth factor β signaling by promoting Smad2/3 degradation. Journal of biological chemistry, 285(19), 14747-14755.
Kouros-Mehr, H., Kim, J. W., Bechis, S. K., & Werb, Z. (2008). GATA-3 and the regulation of the mammary luminal cell fate. Current opinion in cell biology, 20(2), 164-170.
Lin, H. Y., Liang, Y. K., Dou, X. W., Chen, C. F., Wei, X. L., Zeng, D., ... & Zhang, G. J. (2018). Notch3 inhibits epithelial–mesenchymal transition in breast cancer via a novel mechanism, upregulation of GATA-3 expression. Oncogenesis, 7(8), 1-15.
Liu, Y., Liu, R., Fu, P., Du, F., Hong, Y., Yao, M., ... & Zheng, S. (2015). N1-Guanyl-1, 7-diaminoheptane sensitizes estrogen receptor negative breast cancer cells to doxorubicin by preventing epithelial-mesenchymal transition through inhibition of eukaryotic translation initiation factor 5A2 activation. Cellular Physiology and Biochemistry, 36(6), 2494-2503.
Nakshatri, H., & Badve, S. (2009). FOXA1 in breast cancer. Expert reviews in molecular medicine, 11.
Stinson, S., Lackner, M. R., Adai, A. T., Yu, N., Kim, H. J., O’Brien, C., ... & Dornan, D. (2011). TRPS1 targeting by miR-221/222 promotes the epithelial-to-mesenchymal transition in breast cancer. Science signaling, 4(177), ra41-ra41.
Taylor, M. A., Parvani, J. G., & Schiemann, W. P. (2010). The pathophysiology of epithelial-mesenchymal transition induced by transforming growth factor-β in normal and malignant mammary epithelial cells. Journal of mammary gland biology and neoplasia, 15(2), 169-190.
Wilson, B. J., & Giguère, V. (2008). Meta-analysis of human cancer microarrays reveals GATA3 is integral to the estrogen receptor alpha pathway. Molecular cancer, 7(1), 1-8.
Wik, E., Ræder, M. B., Krakstad, C., Trovik, J., Birkeland, E., Hoivik, E. A., ... & Salvesen, H. B. (2013). Lack of estrogen receptor-α is associated with epithelial–mesenchymal transition and PI3K alterations in endometrial carcinoma. Clinical Cancer Research, 19(5), 1094-1105.
Yan, W., Cao, Q. J., Arenas, R. B., Bentley, B., & Shao, R. (2010). GATA3 inhibits breast cancer metastasis through the reversal of epithelial-mesenchymal transition. Journal of Biological Chemistry, 285(18), 14042-14051.
Ye, Y., Xiao, Y., Wang, W., Yearsley, K., Gao, J. X., Shetuni, B., & Barsky, S. H. (2010). ERα signaling through slug regulates E-cadherin and EMT. Oncogene, 29(10), 1451-1462.
Zeng, Q., Zhang, P., Wu, Z., Xue, P., Lu, D., Ye, Z., ... & Yan, X. (2014). Quantitative proteomics reveals ER-α involvement in CD146-induced epithelial-mesenchymal transition in breast cancer cells. Journal of proteomics, 103, 153-169.
Zhao, J. J., Lin, J., Yang, H., Kong, W., He, L., Ma, X., ... & Cheng, J. Q. (2008). MicroRNA-221/222 negatively regulates estrogen receptorα and is associated with tamoxifen resistance in breast cancer. Journal of Biological Chemistry, 283(45), 31079-31087.